MNXR198692: GDP-L-fucose:NADP+ 4-oxidoreductase (3,5-epimerizing)

Reaction: GDP-4-dehydro-alpha-D-rhamnose (MNXM1104155) + H(+) (MNXM1) + NADPH (MNXM738702) = GDP-beta-L-fucose (MNXM1364176) + NADP(+) (MNXM5)
Mass and charge balanced.
EC numbers: 1.1.1.271 (GDP-L-fucose synthase)

The same reaction in each source database:
- KEGG R05692 (GDP-L-fucose:NADP+ 4-oxidoreductase (3,5-epimerizing)): GDP-L-fucose + NADP+ <=> GDP-4-dehydro-6-deoxy-D-mannose + NADPH + H+
- MetaCyc 1.1.1.271-RXN: GDP-beta-L-fucose + NADP+ <= GDP-4-dehydro-alpha-D-rhamnose + NADPH + H+
- Rhea 18885: GDP-beta-L-fucose + NADP(+) = GDP-4-dehydro-alpha-D-rhamnose + NADPH + H(+)
- ModelSEED rxn41323: NADP + GDP-beta-L-fucose = NADPH + H+ + GDP-4-dehydro-D-rhamnose
